MNXR113985: dTDP-beta-L-evernosamine,NADPH:oxygen oxidoreductase (N-hydroxylating)

Reaction: dTDP-beta-L-evernosamine (MNXM1100369) + H(+) (MNXM1) + 2 O2 (MNXM735438) + 2 NADPH (MNXM738702) = dTDP-2,3,6-trideoxy-3-C-methyl-4-O-methyl-3-nitroso-beta-L-arabino-hexopyranose (MNXM1100371) + 2 NADP(+) (MNXM5) + 3 H2O (WATER)
Mass and charge balanced.
EC numbers: 1.14.13.187 (L-evernosamine nitrososynthase)

The same reaction in each source database:
- KEGG R10664 (dTDP-beta-L-evernosamine,NADPH:oxygen oxidoreductase (N-hydroxylating)): dTDP-beta-L-evernosamine + 2 NADPH + 2 H+ + 2 Oxygen <=> dTDP-2,3,6-trideoxy-3-C-methyl-4-O-methyl-3-nitroso-beta-L-arabino-hexopyranose + 2 NADP+ + 3 H2O
- MetaCyc RXN-15230: dTDP-beta-L-evernosamine + 2 NADPH + H+ + 2 dioxygen => dTDP-2,3,6-trideoxy-3-C-methyl-4-O-methyl-3-nitroso-beta-L-arabino-hexopyranose + 2 NADP+ + 3 H2O
- Rhea 40555: dTDP-beta-L-evernosamine + 2 NADPH + 2 O2 + H(+) = dTDP-2,3,6-trideoxy-3-C-methyl-4-O-methyl-3-nitroso-beta-L-arabino-hexopyranose + 2 NADP(+) + 3 H2O
- ModelSEED rxn40408 (dTDP-beta-L-evernosamine,NADPH:oxygen oxidoreductase (N-hydroxylating)): 2 NADPH + 2 O2 + H+ + dTDP-beta-L-evernosamine = 3 H2O + 2 NADP + dTDP-2,3,6-trideoxy-3-C-methyl-4-O-methyl-3-nitroso-beta-L-arabino-hexopyranose
